Transport, Endoplasmic Reticular in Cricetulus griseus
Subsystem of iCHOv1_DG44, a genome-scale metabolic model of Cricetulus griseus. It holds 121 reactions and 7 genes.
The model file names no subsystems; reactions are grouped by the subsystem or pathway that their identifiers have in BiGG, VMH, KEGG or MetaCyc, so a group may be only a fragment of its pathway.

1. Glucose 6 phosphate endoplasmic reticular transport via diffusion (G6Pter)
   D-Glucose 6-phosphate [cytosol] <=> D-Glucose 6-phosphate [endoplasmic reticulum]

2. Glucose 6-phosphate, inorganic phosphate antiport, endoplasmic reticular transport (G6Pt6er)
   D-Glucose 6-phosphate [cytosol] + Phosphate [endoplasmic reticulum] <=> D-Glucose 6-phosphate [endoplasmic reticulum] + Phosphate [cytosol]
   Genes: Slc37a1 or Slc37a4 or Slc37a2

3. H2O endoplasmic reticulum transport (H2Oter)
   H2O [cytosol] <=> H2O [endoplasmic reticulum]
   Genes: Aqp5 or Aqp11

4. Acetyl-coa transport (ACCOAtr)
   Acetyl-CoA [cytosol] <=> Acetyl-CoA [endoplasmic reticulum]
   Genes: Slc33a1

5. Glucuronidated compound transport (5ADTSTSTERONEGLCtr)
   5alpha-Dihydrotestosterone glucuronide [cytosol] <=> 5alpha-Dihydrotestosterone glucuronide [endoplasmic reticulum]

6. Intracellular transport (ARACHDtr)
   Arachidonic acid [cytosol] <=> Arachidonic acid [endoplasmic reticulum]

7. Utilized transport (r2507)
   Arachidonic acid [cytosol] + L-Carnitine [endoplasmic reticulum] <=> Arachidonic acid [endoplasmic reticulum] + L-Carnitine [cytosol]

8. Facilitated diffusion (r1000)
   L-Carnitine [cytosol] + Hexadecenoyl carnitine [endoplasmic reticulum] <=> L-Carnitine [endoplasmic reticulum] + Hexadecenoyl carnitine [cytosol]

9. Facilitated diffusion (r1002)
   L-Carnitine [cytosol] + Linoleyl carnitine [endoplasmic reticulum] <=> L-Carnitine [endoplasmic reticulum] + Linoleyl carnitine [cytosol]

10. Active transport (r0002)
   L-Carnitine [cytosol] <=> L-Carnitine [endoplasmic reticulum]

11. Mitochondrial Carrier (MC) TCDB:2.A.29.8.3 (r0995)
   O Acetylcarnitine [endoplasmic reticulum] + L-Carnitine [cytosol] <=> O Acetylcarnitine [cytosol] + L-Carnitine [endoplasmic reticulum]

12. Facilitated diffusion (r0998)
   L-Carnitine [cytosol] + L-Palmitoylcarnitine [endoplasmic reticulum] <=> L-Carnitine [endoplasmic reticulum] + L-Palmitoylcarnitine [cytosol]

13. Facilitated diffusion (r1004)
   Malonyl-Carnitin [endoplasmic reticulum] + L-Carnitine [cytosol] <=> Malonyl-Carnitin [cytosol] + L-Carnitine [endoplasmic reticulum]

14. Utilized transport (r2508)
   L-Carnitine [endoplasmic reticulum] + Hexadecanoate (n-C16:0) [cytosol] <=> L-Carnitine [cytosol] + Hexadecanoate (n-C16:0) [endoplasmic reticulum]

15. Utilized transport (r2515)
   L-Carnitine [cytosol] + Dihomo-gamma-linolenic acid (n-6) [endoplasmic reticulum] => L-Carnitine [endoplasmic reticulum] + Dihomo-gamma-linolenic acid (n-6) [cytosol]

16. Utilized transport (r2509)
   L-Carnitine [endoplasmic reticulum] + Octadecenoate (n-C18:1) [cytosol] <=> L-Carnitine [cytosol] + Octadecenoate (n-C18:1) [endoplasmic reticulum]

17. Utilized transport (r2510)
   L-Carnitine [endoplasmic reticulum] + Stearidonic acid C18:4, n-3 [cytosol] <=> L-Carnitine [cytosol] + Stearidonic acid C18:4, n-3 [endoplasmic reticulum]

18. Utilized transport (r2511)
   L-Carnitine [endoplasmic reticulum] + Linoleic acid (all cis C18:2) n-6 [cytosol] <=> L-Carnitine [cytosol] + Linoleic acid (all cis C18:2) n-6 [endoplasmic reticulum]

19. Utilized transport (r2512)
   L-Carnitine [cytosol] + Gamma-linolenic acid [endoplasmic reticulum] => L-Carnitine [endoplasmic reticulum] + Gamma-linolenic acid [cytosol]

20. Utilized transport (r2514)
   L-Carnitine [endoplasmic reticulum] + Hexadecenoate (n-C16:1) [cytosol] <=> L-Carnitine [cytosol] + Hexadecenoate (n-C16:1) [endoplasmic reticulum]

21. Utilized transport (r2513)
   L-Carnitine [cytosol] + Alpha-Linolenic acid, C18:3, n-3 [endoplasmic reticulum] => L-Carnitine [endoplasmic reticulum] + Alpha-Linolenic acid, C18:3, n-3 [cytosol]

22. Transport of octadecenoyl coA into the enterocytes (OCDEAFABP1tc)
   2 Octadecenoate (n-C18:1) [cytosol] <=> 2 Octadecenoate (n-C18:1) [endoplasmic reticulum]

23. Palmitate ER export (HDCAter)
   Hexadecanoate (n-C16:0) [endoplasmic reticulum] <=> Hexadecanoate (n-C16:0) [cytosol]

24. 5 alpha dihydrotesterone intracellular transport (5ADTSTSTERONEtr)
   5alpha-Dihydrotestosterone [endoplasmic reticulum] <=> 5alpha-Dihydrotestosterone [cytosol]

25. 11-deoxycortisol intracellular transport (11DOCRTSLtr)
   11docrtsl c [cytosol] <=> 11docrtsl c [endoplasmic reticulum]

26. 11-deoxycorticosterone intracellular transport (11DOCRTSTRNtr)
   11-Deoxycorticosterone [cytosol] <=> 11-Deoxycorticosterone [endoplasmic reticulum]

27. Asn-X-Ser/Thr transport (from ER to lysosome) (Asn_X_Ser_Thrtr)
   Asn X Ser FSLASH Thr l [endoplasmic reticulum] <=> Asn X Ser FSLASH Thr l [lysosome]

28. ADP/ATP transporter, endoplasmic reticulum (ATP1ter), EC 2.7.4.6
   ADP [endoplasmic reticulum] + ATP [cytosol] <=> ADP [cytosol] + ATP [endoplasmic reticulum]

29. AMP/ATP transporter, endoplasmic reticulum (ATP2ter)
   AMP [endoplasmic reticulum] + ATP [cytosol] <=> AMP [cytosol] + ATP [endoplasmic reticulum]

30. Hydroxylated testosterone transport (6HTSTSTERONEtr)
   6 beta hydroxy testosterone [cytosol] <=> 6 beta hydroxy testosterone [endoplasmic reticulum]

31. Glucuronidated compound transport (BILDGLCURtr)
   Bilirubin beta-diglucuronide [cytosol] <=> Bilirubin beta-diglucuronide [endoplasmic reticulum]

32. Lipid, flip-flop intracellular transport (BILIRUBtr)
   Bilirubin cytosol [cytosol] <=> Bilirubin cytosol [endoplasmic reticulum]

33. Resistance-Nodulation-Cell Division (RND) TCDB:2.A.65.1.1 (r0960)
   Bilirubin cytosol [cytosol] + Sodium [cytosol] <=> Bilirubin cytosol [endoplasmic reticulum] + Sodium [endoplasmic reticulum]

34. Cholesterol precursor intracellular transport (7DHCHSTEROLtr)
   Cholesta-5,7-dien-3beta-ol [endoplasmic reticulum] <=> Cholesta-5,7-dien-3beta-ol [cytosol]

35. Choline intracellular transport (CHOLtr)
   Choline [endoplasmic reticulum] <=> Choline [cytosol]

36. Transport of cholesterol into the cytosol (CHSTEROLtrc)
   Chsterol c [endoplasmic reticulum] <=> Chsterol c [cytosol]

37. Dehydroepiandrosterone transport (DHEAtr)
   Dehydroepiandrosterone [endoplasmic reticulum] <=> Dehydroepiandrosterone [cytosol]

38. CO2 endoplasmic reticular transport via diffusion (CO2ter)
   CO2 [cytosol] <=> CO2 [endoplasmic reticulum]

39. COA transporter, endoplasmic reticulum (COAtr)
   CoA [cytosol] <=> CoA [endoplasmic reticulum]

40. Xenobiotic transport (EBASTINEOHtr)
   Hydroxylated ebastine [endoplasmic reticulum] <=> Hydroxylated ebastine [cytosol]

41. Xenobiotic transport (EBASTINEtr)
   Ebastine c [endoplasmic reticulum] <=> Ebastine c [cytosol]

42. Diacylglycerol ER export (DAG_CHOter)
   Diglyceride [endoplasmic reticulum] => Diglyceride [cytosol]

43. Glucuronidated compound transport (ESTRADIOLGLCtr)
   17beta-estradiol 3-glucosiduronic acid [cytosol] <=> 17beta-estradiol 3-glucosiduronic acid [endoplasmic reticulum]

44. Estradiol intracellular transport (ESTRADIOLtr)
   Estradiol c [endoplasmic reticulum] <=> Estradiol c [cytosol]

45. Glucuronidated compound transport (ESTRONEGLCtr)
   Estrone 3-glucosiduronic acid [cytosol] <=> Estrone 3-glucosiduronic acid [endoplasmic reticulum]

46. Estrone intracellular transport (ESTRONEtr)
   Estrone cytosol [endoplasmic reticulum] <=> Estrone cytosol [cytosol]

47. S-Adenosyl-L-homocysteine intracellular diffusion (AHCYStr)
   S-Adenosyl-L-homocysteine [cytosol] <=> S-Adenosyl-L-homocysteine [endoplasmic reticulum]

48. S-Adenosyl-L-methionine intracellular diffusion (AMETr)
   S-Adenosyl-L-methionine [cytosol] <=> S-Adenosyl-L-methionine [endoplasmic reticulum]

49. Glucuronidated compound transport (ER) (ANDRSTRNGLCtr)
   Androsterone glucuronide [cytosol] <=> Androsterone glucuronide [endoplasmic reticulum]

50. Androsterone intracellular transport (ANDRSTRNtr)
   Andrstrn c [endoplasmic reticulum] <=> Andrstrn c [cytosol]

51. H transporter, endoplasmic reticulum (Htr)
   H+ [cytosol] <=> H+ [endoplasmic reticulum]

52. D-glucurono-6,3-lactone transport, endoplasmic reticulum (GLACter)
   D-glucurono-6,3-lactone [cytosol] <=> D-glucurono-6,3-lactone [endoplasmic reticulum]

53. Glucose transport, endoplasmic reticulum (GLCter)
   D-Glucose [cytosol] <=> D-Glucose [endoplasmic reticulum]

54. Glucuronate endoplasmic reticular transport (GLCURter)
   D-Glucuronate [cytosol] => D-Glucuronate [endoplasmic reticulum]

55. Intracellular transport (GLUtr)
   L-Glutamate [cytosol] <=> L-Glutamate [endoplasmic reticulum]

56. Leukotriene intracellular transport (LEUKTRA4tr)
   Leukotriene A4 cytosol [cytosol] <=> Leukotriene A4 cytosol [endoplasmic reticulum]

57. Leukotriene intracellular transport (LEUKTRD4tr)
   Leukotriene D4 ER [cytosol] <=> Leukotriene D4 ER [endoplasmic reticulum]

58. Glutathione transport via diffusion (GTHRDtr)
   Reduced glutathione [cytosol] <=> Reduced glutathione [endoplasmic reticulum]

59. Gulonolactone endoplasmic reticular transport (GULLACter)
   L-Gulono-1,4-lactone [cytosol] => L-Gulono-1,4-lactone [endoplasmic reticulum]

60. L-gulonate endoplasmic reticular export (GULNter)
   L-gulonate [endoplasmic reticulum] => L-gulonate [cytosol]

61. Mannose efflux from endoplasmic reticulum (MANter)
   D-Mannose [endoplasmic reticulum] => D-Mannose [cytosol]

62. Hydroxylated estrogen derivative transport (HESTRATRIOLtr)
   4,17 dihydroxy estradiol [cytosol] <=> 4,17 dihydroxy estradiol [endoplasmic reticulum]

63. NADH transporter, endoplasmic reticulum (NADHtru)
   NADH [cytosol] => NADH [endoplasmic reticulum]

64. NADPH transporter, endoplasmic reticulum (NADPHtru)
   NADPH [cytosol] => NADPH [endoplasmic reticulum]

65. NADP transporter, endoplasmic reticulum (NADPtru)
   NADP+ [endoplasmic reticulum] => NADP+ [cytosol]

66. NAD transporter, endoplasmic reticulum (NADtru)
   NAD+ [endoplasmic reticulum] => NAD+ [cytosol]

67. Phosphate transport, endoplasmic reticulum (PIter)
   Phosphate [endoplasmic reticulum] <=> Phosphate [cytosol]

68. Diphosphate transporter, endoplasmic reticulum (PPItr)
   Diphosphate [cytosol] <=> Diphosphate [endoplasmic reticulum]

69. Pregnenolone intracellular transport (PRGNLONEtr)
   Prgnlone c [cytosol] <=> Prgnlone c [endoplasmic reticulum]

70. O2  transport  endoplasmic reticulum (O2ter)
   O2 [cytosol] <=> O2 [endoplasmic reticulum]

71. Prostaglandin I2 transport (ER) (PROSTGI2tr)
   Prostaglandin I2 [cytosol] <=> Prostaglandin I2 [endoplasmic reticulum]

72. FADH2 transporter, endoplasmic reticulum (FADH2tru)
   FADH2 [cytosol] => FADH2 [endoplasmic reticulum]

73. FAD transporter, endoplasmic reticulum (FADtru)
   FAD [endoplasmic reticulum] => FAD [cytosol]

74. Phosphatidate scramblase (PA_CHOter)
   Phosphatidate(2-) [cytosol] <=> Phosphatidate(2-) [endoplasmic reticulum]

75. Phosphatidylcholine scramblase (PCHOL_CHOter)
   Phosphatidylcholine [cytosol] <=> Phosphatidylcholine [endoplasmic reticulum]

76. Phosphatidylethanolamine scramblase (PE_CHOter)
   Phosphatidylethanolamine [cytosol] <=> Phosphatidylethanolamine [endoplasmic reticulum]

77. FOR transporter, endoplasmic reticulum (FORtr)
   Formate [cytosol] <=> Formate [endoplasmic reticulum]

78. Transport of Farnesyl diphosphate into the endoplasmic reticulum (FRDPtcr)
   Farnesyl diphosphate [cytosol] <=> Farnesyl diphosphate [endoplasmic reticulum]

79. Free diffusion (r0840)
   Alpha-D-Ribose 5-phosphate [cytosol] <=> Alpha-D-Ribose 5-phosphate [endoplasmic reticulum]

80. Free diffusion (r0841)
   D-Ribulose 5-phosphate [cytosol] <=> D-Ribulose 5-phosphate [endoplasmic reticulum]

81. Postulated transport reaction (r0842)
   UDPglucose [cytosol] <=> UDPglucose [endoplasmic reticulum]

82. UDP-Glc endoplasmic reticulum transport via CMP antiport (UDPGLCter)
   UDPglucose [cytosol] + UMP [endoplasmic reticulum] <=> UDPglucose [endoplasmic reticulum] + UMP [cytosol]

83. UDPGlcA endoplasmic reticulum transport via UMP antiport (UDPGLCAter)
   UDP-D-glucuronate [endoplasmic reticulum] + UMP [cytosol] <=> UDP-D-glucuronate [cytosol] + UMP [endoplasmic reticulum]
   Genes: Slc35d1

84. Utilized transport (r2519)
   UDP-D-glucuronate [cytosol] <=> UDP-D-glucuronate [endoplasmic reticulum]

85. Drug/Metabolite Transporter (DMT) TCDB:2.A.7.12.7 (r0845)
   UDP-N-acetyl-D-glucosamine [cytosol] + UMP [endoplasmic reticulum] => UDP-N-acetyl-D-glucosamine [endoplasmic reticulum] + UMP [cytosol]

86. UMP transport (ER) (UMPtr)
   UMP [cytosol] <=> UMP [endoplasmic reticulum]

87. Transport reaction (r0931)
   Arachidonic acid [lysosome] => Arachidonic acid [endoplasmic reticulum]

88. Facilitated diffusion (r0994)
   Chenodeoxycholate [cytosol] <=> Chenodeoxycholate [endoplasmic reticulum]

89. Postulated transport reaction (r0968)
   N-Acetyl-D-mannosamine [endoplasmic reticulum] => N-Acetyl-D-mannosamine [extracellular space]

90. Active transport (r0970)
   Cholate c [cytosol] <=> Cholate c [endoplasmic reticulum]

91. Postulated transport reaction (r1010)
   N-[(R)-pantothenoyl]-L-cysteinate [cytosol] <=> N-[(R)-pantothenoyl]-L-cysteinate [mitochondria]

92. Transport reaction (r1011)
   3alpha,7alpha-Dihydroxy-5beta-cholestanate [cytosol] => 3alpha,7alpha-Dihydroxy-5beta-cholestanate [endoplasmic reticulum]

93. Transport reaction (r1018)
   Chenodeoxycholoyl coenzyme a [endoplasmic reticulum] <=> Chenodeoxycholoyl coenzyme a [cytosol]

94. Solute carrier family 27 (fatty acid transporter), member 5 TCDB:4.C.1.1.5 TCDB:4.C.1.1.8 (r0983)
   Stearidonic acid C18:4, n-3 [lysosome] => Stearidonic acid C18:4, n-3 [endoplasmic reticulum]

95. Postulated transport reaction (r0989)
   Choloyl-CoA(4-) [endoplasmic reticulum] <=> Choloyl-CoA(4-) [cytosol]

96. Glucosaminyl-acylphosphatidylinositol ER flippase (GACPAILter_cho)
   Glucosaminyl-acylphosphatidylinositol [cytosol] => Glucosaminyl-acylphosphatidylinositol [endoplasmic reticulum]

97. Vesicular transport (r1303)
   Hexadecenoate (n-C16:1) [lysosome] => Hexadecenoate (n-C16:1) [endoplasmic reticulum]

98. Transport reaction (r1318)
   Linoleic coenzyme A [cytosol] <=> Linoleic coenzyme A [endoplasmic reticulum]

99. ATP-binding Cassette (ABC) TCDB:3.A.1.208.8 (r2505)
   2-[(4R)-4-[(1S,2S,5R,7R,10R,11S,14R,15R)-2,15-dimethyl-5-(sulfonatooxy)tetracyclo[8.7.0.0^{2,7}.0^{11,15}]heptadecan-14-yl]pentanamido]ethane-1-sulfonate [cytosol] + ATP [cytosol] + H2O [cytosol] => 2-[(4R)-4-[(1S,2S,5R,7R,10R,11S,14R,15R)-2,15-dimethyl-5-(sulfonatooxy)tetracyclo[8.7.0.0^{2,7}.0^{11,15}]heptadecan-14-yl]pentanamido]ethane-1-sulfonate [extracellular space] + ADP [cytosol] + H+ [cytosol] + Phosphate [cytosol]

100. Utilized transport (r2506)
   Sodium [cytosol] + Phosphate [cytosol] <=> Sodium [endoplasmic reticulum] + Phosphate [endoplasmic reticulum]

101. Utilized transport (r2521)
   Phosphate [endoplasmic reticulum] + Diphosphate [cytosol] <=> Phosphate [cytosol] + Diphosphate [endoplasmic reticulum]

102. Utilized transport (r2537)
   Gamma-linolenoyl-CoA [cytosol] <=> Gamma-linolenoyl-CoA [endoplasmic reticulum]

103. Utilized transport (r2538)
   Dihomo-gamma-linolenyl coenzyme A [cytosol] <=> Dihomo-gamma-linolenyl coenzyme A [endoplasmic reticulum]

104. Retinoyl glucuronide efflux (13-cis) from ER (RETNGLCt2r)
   13-cis-retinoyl glucuronide [endoplasmic reticulum] => 13-cis-retinoyl glucuronide [cytosol]

105. Retinoyl glucuronide efflux (13-cis) (RETNGLCt2)
   13-cis-retinoyl glucuronide [cytosol] => 13-cis-retinoyl glucuronide [extracellular space]

106. Retinoyl glucuronide efflux from ER (RETNGLCtr)
   Retinoyl glucuronide [endoplasmic reticulum] => Retinoyl glucuronide [cytosol]

107. Sphinganine 1 phosphate endoplasmic reticular transport (SPH1Pter)
   Sphinganine 1 phosphate [cytosol] <=> Sphinganine 1 phosphate [endoplasmic reticulum]

108. Sphinganine intracellular transport (SPHGNtr)
   Sphinganine [endoplasmic reticulum] <=> Sphinganine [cytosol]

109. Sphingosine intracellular transport (SPHINGStr)
   Sphingosine cytosol [cytosol] <=> Sphingosine cytosol [endoplasmic reticulum]

110. Retinoic acid transport in ER (RETNtr)
   Retinoate [cytosol] => Retinoate [endoplasmic reticulum]

111. Retinoic acid transport in ER (13-cis) (RETNtr2)
   13-cis-retinoate [cytosol] => 13-cis-retinoate [endoplasmic reticulum]

112. Sphingosine-1-phosphate transport (SPHS1Ptr)
   Sphingosine 1-phosphate [cytosol] <=> Sphingosine 1-phosphate [endoplasmic reticulum]

113. Lipid, flip-flop intracellular transport (XOLDIOLONEt)
   7alpha,12alpha-Dihydroxycholest-4-en-3-one [cytosol] <=> 7alpha,12alpha-Dihydroxycholest-4-en-3-one [endoplasmic reticulum]

114. 24 trihydroxy cholesterol transport (XOLTRI24tc)
   7-alpha,24(S)-Dihydroxycholesterol [endoplasmic reticulum] <=> 7-alpha,24(S)-Dihydroxycholesterol [cytosol]

115. 25 trihydroxy cholesterol transport (XOLTRI25tc)
   7-alpha,25-Dihydroxycholesterol [endoplasmic reticulum] <=> 7-alpha,25-Dihydroxycholesterol [cytosol]

116. 27 trihydroxy cholesterol transport (XOLTRI27tc)
   7-alpha,27-Dihydroxycholesterol [endoplasmic reticulum] <=> 7-alpha,27-Dihydroxycholesterol [cytosol]

117. Glucuronidated compound transport (TSTSTERONEGLCtr)
   Testosterone 3-glucosiduronic acid [cytosol] <=> Testosterone 3-glucosiduronic acid [endoplasmic reticulum]

118. Testosterone intracellular transport (TSTSTERONEtr)
   Tststerone c [endoplasmic reticulum] <=> Tststerone c [cytosol]

119. Thromboxane A2 intracellular transport (TXA2tr)
   Thromboxane A2 [cytosol] <=> Thromboxane A2 [endoplasmic reticulum]

120. Active transport (r1024)
   ATP [endoplasmic reticulum] + H2O [endoplasmic reticulum] + 7alpha-Hydroxycholest-4-en-3-one [endoplasmic reticulum] => ADP [endoplasmic reticulum] + H+ [endoplasmic reticulum] + Phosphate [endoplasmic reticulum] + 7alpha-Hydroxycholest-4-en-3-one [cytosol]

121. Lipid, flip-flop intracellular transport (XOL7AONEtr)
   7alpha-Hydroxycholest-4-en-3-one [cytosol] <=> 7alpha-Hydroxycholest-4-en-3-one [endoplasmic reticulum]

Genes: Aqp5, Aqp11, Slc35d1, Slc37a1, Slc37a4, Slc37a2, Slc33a1